Organism: Homo sapiens

Receptors in cell-cell communication lists:
1. GP1BA+GP1BB: listed by Cellinker (via LIANA)

Ligand: GP5+GP9